PUP1 (SGD:S000005683)
GO-CAM causal activity model. Organism: Saccharomyces cerevisiae S288C.

Annotated activities:
- PUP1 has endopeptidase activity [PMID 9312134]
- PUP1 acts in proteasome-mediated ubiquitin-dependent protein catabolic process [PMID 19029916]
- PUP1 acts in proteasomal ubiquitin-independent protein catabolic process [PMID 19162040]
Other statements:
- PUP1 (located in cytosol) [PMID 26928762]
- PUP1 (located in nucleus) [PMID 26928762]
- PUP1 (located in proteasome storage granule) [PMID 18504300]
- PUP1 (part of proteasome core complex, beta-subunit complex) [PMID 9087403]